Glucuronoarabinoxylans (cpd27173) in ModelSEED biochemistry

formula C36H55O31R2, charge -1; SMILES *O[C@@H]1OC[C@@H](O[C@@H]2OC[C@@H](O[C@@H]3OC[C@@H](O[C@@H]4OC[C@@H](O*)[C@H](O[C@@H]5O[C@@H](CO)[C@H](O)[C@H]5O)[C@H]4O)[C@H](O)[C@H]3O[C@H]3O[C@H](C(=O)[O-])[C@@H](O)[C@H](O)[C@H]3O)[C@H](O)[C@H]2O)[C@H](O[C@@H]2O[C@@H](CO)[C@H](O)[C@H]2O)[C@H]1O

Synonyms: GAX; a glucuronoarabinoxylan

MetaCyc Glucuronoarabinoxylans

Consumed in:
- H2O + Glucuronoarabinoxylans <=> Glucuronoarabinoxylan-Oligosaccharides (rxn17915, EC 3.2.1.136)
- Glucuronoarabinoxylans <=> Xylose + L-Arabinofuranose + GLUCURONATE (rxn40601)